Organism: Saccharomyces cerevisiae S288C
Source: YHTP2008, clusters from affinity purification and mass spectrometry

Subunits:
1. LSC1
2. LSC2

Related known complex: Succinyl-CoA ligase

Complex: High-throughput cluster 309